Organism: Homo sapiens

Receptors in cell-cell communication lists:
- ???: listed by Kirouac 2010

Ligand: neuregulin 4 (NRG4)